Target: NOL12
Organism: Homo sapiens
Identifier: Q9UGY1
Protein name: Nucleolar protein 12

Regulation collected from pathway and interaction resources:
CDK4 (Cyclin-dependent kinase 4) acts on NOL12 [HPRD, PhosphoPoint, SPIKE; PMID 16169070, 17145710]
Binding partners, no direction known: KIAA1191 [HPRD, SPIKE; PMID 16169070, 17145710]; SAP18 [HPRD, SPIKE; PMID 16169070, 17145710]; SF3B3 [HPRD, SPIKE; PMID 16169070, 17145710]; SOD2 [HPRD, SPIKE; PMID 16169070, 17145710]

Intercellular roles and location: intracellular